Bidirectional regulation of the cGAS-STING pathway and immune cells in the tumor immunosuppression microenvironment (A) The cGAS-STING pathway inhibits M2 macrophage polarization and promotes anti-tumor immunity
Bidirectional regulation of the cGAS-STING pathway in the immunosuppressive tumor microenvironment and its association with immunotherapy. Yurui Zhang, et al. Front Immunol. 2024;15(NA). PMC11502381, F2

Bidirectional regulation of the cGAS-STING pathway and immune cells in the tumor immunosuppression microenvironment (A) The cGAS-STING pathway inhibits M2 macrophage polarization and promotes anti-tumor immunity. The STING agonist, PMXAA, promotes DC overexpression of the co-stimulatory molecule CD86, thereby reprogramming immunosuppressive M2 macrophages into immune-activating subtype M1 macrophages. Meanwhile, STING agonists, DMXAA and 2’3’-cGAMP, can reprogram M2 macrophages into M1 macrophages in vitro. Additionally, STING activates IRG1, promotes TFEB nuclear translocation, inhibits M2 macrophage polarity, and reduces immunosuppression. (B) The cGAS-STING pathway promotes M2 macrophage polarization and immunosuppression. Radiation-exposed tumor cells can produce broken DNA, activate the cGAS-STING pathway, promote IL-34 secretion, and promote M2 macrophage polarization and recruitment, thereby promoting tumor cell survival. Simultaneously, tumor cells can release degraded DNA into the TME for macrophage uptake. Macrophage uptake activates the cGAS/STING/TBK1/STAT6 signaling pathway, inducing the generation of M2 macrophages and promoting apoptosis of M1 macrophages. (C) Activation of the cGAS-STING pathway induces inactivation of MDSCs, reducing their immunosuppressive function. The c-di-GMP activates the cGAS-STING pathway in MDSC, converting immunosuppressed MDSC subpopulations into an IL-12-producing immunostimulatory phenotype that enhances the CD8+ T cell-mediated immune response. Additionally, STING signaling activates SOCS1 protein, physically interacting with STAT3, preventing its phosphorylation and dimerization, and reducing the immunosuppressive function of MDSCs by inhibiting the production of GM-CSF and IL-6. (D) Activation of the cGAS-STING pathway also promotes the recruitment of MDSCs, thereby exerting their immunosuppressive function. After irradiation, tumor cells activate the STING/IFN-I pathway and release the chemokines CCL2, CCL7, and CCL12 via the CCR2 pathway to recruit MDSCs. The recruited MDSCs reduce the immune response of T cells and exert immunosuppressive functions. (E) Activation of cGAS-STING attenuates Treg-mediated immunosuppression. In Tregs, activation of STING decreased GATA3/NOS2 expression, which is associated with immunosuppression, increased CD4+ T cell infiltration, and reduced immunosuppression. (F) Activation of the cGAS-STING pathway promoted Treg cell-mediated immunosuppression. Tumor-derived exosomes activate the cGAS-STING pathway in initial lymphocytes, activate Foxp3, STAT5, and SMAD3, and promote the conversion of initial CD4+ T cells into Treg cells, thereby mediating immunosuppression

Candidate Homo sapiens genes, from OCR of the figure and alias matching: TFEB, CD86, STAT3, CGAS, CCL2, CCL7, NOS2, CCR2, STAT6, FOXP3, SMAD3, CD4
